KCTD2 (Homo sapiens): relations recorded in Comparative Toxicogenomics Database

KCTD2 is affected by 2-methylcholine [PMID 21179406]; FR900359 [PMID 37730182]; MeIQx [PMID 20816883]; PhIP [PMID 20816883]; Vitamin E [PMID 19244175]; aristolochic acid A [PMID 33212167]; carbamazepine [PMID 25979313]; genistein [PMID 16705744]; lead(0) [PMID 28903495]; leflunomide [PMID 28988120]; urethane [PMID 28818685]; valproic acid [PMID 25979313].